MNXR104172: SUF [4Fe-4S] Transfer

Reaction: SufBCD scaffold complex + [4Fe-4S](2+) cluster = SufBCD with bound [4Fe-4S] cluster
Not balanced or not checked.
Compounds:
- SufBCD scaffold complex (MNXM147307; biggM:sufbcd)
- [4Fe-4S](2+) cluster (MNXM732007; chebi:33722), H4Fe4S4, charge 2, SMILES [H]S12[Fe]3S4([H])[Fe]1S1([H])[Fe+]2S3([H])[Fe+]41
- SufBCD with bound [4Fe-4S] cluster (MNXM148511; biggM:sufbcd_4fe4s)

The same reaction in each source database:
- BiGG S4FE4ST (SUF [4Fe-4S] Transfer): [4Fe-4S] iron-sulfur cluster + SufBCD scaffold complex = 4 H+ + SufBCD with bound [4Fe-4S] cluster
